3R-11Z-3-hydroxy-icos-11-enoyl-ACPs (cpd36817) in ModelSEED biochemistry

formula C31H55N2O9PRS, charge -2; SMILES *[NH2+][C@@H](COP(=O)([O-])OCC(C)(C)[C@@H](O)C(=O)NCCC(=O)NCCSC(=O)C[C@H](O)CCCCCCC/C=C\CCCCCCCC)C(*)=O

Synonyms: a (3R,11Z)-3-hydroxy-icos-11-enoyl-[acp]

MetaCyc 3R-11Z-3-hydroxy-icos-11-enoyl-ACPs

Consumed in:
- 2 H+ + 3R-11Z-3-hydroxy-icos-11-enoyl-ACPs <=> H2O + 2E-11Z-icosa-2-11-dienoyl-ACPs (rxn41941)
- NADP + 3R-11Z-3-hydroxy-icos-11-enoyl-ACPs <=> NADPH + 11Z-3-oxo-icos-11-enoyl-ACPs (rxn45206)